# gfcBCD

Organism: Escherichia coli K-12 MG1655
Source: RegulonDB 14.5
Location: 1045849-1049332, reverse strand
Promoter sequences: the transcription start is the capital letter

Genes in order:
1. gfcB (b0986): lipoprotein GfcB
2. gfcC (b0985): capsule biosynthesis GfcC family protein
3. gfcD (b0984): putative lipoprotein GfcD

Transcription units:
- gfcB, gfcC, gfcD. Weak evidence.
